Methane Metabolism in Saccharomyces cerevisiae
Subsystem of Szappanos2011_GeneticInteractionNetwork_YeastMetabolism (BioModels MODEL1107190000), a genome-scale metabolic model of Saccharomyces cerevisiae. It holds 2 reactions and 4 genes.

reaction | equation | compartment | EC | gene rule | PMID
S Formylglutathione hydralase | S Formylglutathione + H2O <=> Formate + Reduced glutathione + H | cytosol | 3.1.2.12 | YJL068C | -
formate dehydrogenase | Formate + Nicotinamide adenine dinucleotide => CO2 + Nicotinamide adenine dinucleotide reduced | cytosol | 1.2.1.2 | FDH1 or FDH2 or YPL276W | -

Genes: FDH1, FDH2, YPL276W, YJL068C